Data on one enzyme class from the literature (BRENDA) (part 2 of 2)

Dziegiel, P.; Owczarek, T.; Plazuk, E.; Gomulkiewicz, A.; Majchrzak, M.; Podhorska-Okolow, M.; Driouch, K.; Lidereau, R.; Ugorski, M. Ceramide galactosyltransferase (UGT8) is a molecular marker of breast cancer malignancy and lung metastases (2010), Br. J. Cancer, 103, 524-531.
Organisms: Homo sapiens
Expression: up-regulated (molecular marker of breast cancer malignancy and lung metastases, significant index of tumour aggressiveness and a potential marker for the prognostic evaluation of lung metastases in breast cancer)

Hayashi, T.; Hayashi, E.; Fujimoto, M.; Sprong, H.; Su, T.P. The lifetime of UDP-galactose:ceramide galactosyltransferase is controlled by a distinct endoplasmic reticulum-associated degradation (ERAD) regulated by sigma-1 receptor chaperones (2012), J. Biol. Chem., 287, 43156-43169.
Organisms: Rattus norvegicus
Substrates and products: UDP-alpha-D-galactose + BSA-conjugated C6-ceramide -> UDP + ?
Function: physiological function (post-translationally regulated by ER-associated degradation involving sigma-1 receptor chaperones)
Localisation: endoplasmic reticulum
Post-translational modification: glycoprotein
Cloning: stably expressed in CHO cells

Wang, Y.; Maeda, Y.; Liu, Y.S.; Takada, Y.; Ninomiya, A.; Hirata, T.; Fujita, M.; Murakami, Y.; Kinoshita, T. Cross-talks of glycosylphosphatidylinositol biosynthesis with glycosphingolipid biosynthesis and ER-associated degradation (2020), Nat. Commun., 11, 860 .
Organisms: Homo sapiens
Substrates and products: GM1 ganglioside synthase B3GALT4 additionally functions in transferring galactose to the N-acetylgalactosamine side-chain of GPI. B3GALT4 requires lactosylceramide for the efficient GPI side-chain galactosylation; UDP-galactose + ganglioside GA2 -> UDP + ganglioside GA1; UDP-galactose + N-acetyl-Gal-glycosylphosphatidylinositol -> UDP + ?
Activators (+): lactosylceramide (presence of lactosylceramide is required for B3GALT4 to transfer galalctose to glycosylphosphatidylinositol)
Function: physiological function (glycosylphosphatidylinositol bearing non-galactosylated GalNAc side-chain increases from 70% to 81% after KO of B3GALT4, however, 18% of the GPI still have one hexose and a GalNAc side-chain)
Source tissue: HEK-293 cell; HeLa cell
Variants: D175A (overexpression of the mutant and -D291A does not rescue galactosylation deficiency of a knockout strain); D176A (overexpression of the mutant and -D291A does not rescue galactosylation deficiency of a knockout strain); D177A (overexpression of the mutant and -D291A does not rescue galactosylation deficiency of a knockout strain)

Enzyme: EC 2.4.1.62: ganglioside galactosyltransferase.
Dziegiel 2010, Names used: ceramide galactosyltransferase UGT8; UDP-galactose:ceramide galactosyltransferase
Hayashi 2012, Names used: UDP-galactose:ceramide galactosyltransferase
Wang 2020, Protein: B3GALT4 (O96024) (isoform B3GALT4)
Wang 2020, Names used: B3GALT4